Organism: Mus musculus

Receptors in cell-cell communication lists:
Slc27a2 (Long-chain fatty acid transport protein 2): listed by MEBOCOST; metabolite transporter

Ligand: Elaidic acid